MNXR203181: reaction in the MetaNetX namespace

Reaction: tRNA(Arg) + tRNA(Glu) + cyclo(L-arginyl-L-glutamyl) = L-Glutamyl-tRNA(Glu) + L-Arginyl-tRNA(Arg)
Not balanced or not checked.

The same reaction in each source database:
- Rhea 80419: L-glutamyl-tRNA(Glu) + L-arginyl-tRNA(Arg) = cyclo(L-arginyl-L-glutamyl) + tRNA(Glu) + tRNA(Arg) + 2 H(+)
